A biochemical reaction

## Equation
(E)-2-Methylbutanal oxime + [Reduced NADPH---hemoprotein reductase] + Oxygen <=> (2R)-2-Hydroxy-2-methylbutanenitrile + [Oxidized NADPH---hemoprotein reductase] + 2 H2O

## Compounds
- H2O (C00001, H2O)
- Oxygen (C00007, O2)
- [Reduced NADPH---hemoprotein reductase] (C03024)
- [Oxidized NADPH---hemoprotein reductase] (C03161)
- (2R)-2-Hydroxy-2-methylbutanenitrile (C18796, C5H9NO)
- (E)-2-Methylbutanal oxime (C19491, C5H11NO)

## Substrate-product pairs
- (2R)-2-Hydroxy-2-methylbutanenitrile / (E)-2-Methylbutanal oxime (RC03031)

The reaction described above: (E)-2-methylbutanal oxime,[reduced NADPH---hemoprotein reductase]:oxygen oxidoreductase
KEGG reaction R11597

## Enzymes
- (E)-2-methylbutanal oxime monooxygenase (EC 1.14.14.41)

## Comment
- three-step reaction (see R10030+R11639+R11640)

## Cross-references
- RHEA: 28425
